Sterol auxotrophy drives divergent cholesterol-regulatory strategies in mammals and Drosophila
Pleiotropic Cholesterol Signaling in Drosophila and Mammalian Systems. Yueyang Kang, et al. Metabolites. 2026 Apr;16(4). PMC13118006, F3

Sterol auxotrophy drives divergent cholesterol-regulatory strategies in mammals and Drosophila. Mammals regulate cholesterol through an internally buffered network involving de novo synthesis, dietary input, systemic transport, intracellular trafficking, and sterol-responsive control. In mammals, circulating low-density lipoprotein (LDL) is internalized through low-density lipoprotein receptor (LDLR)-mediated uptake and trafficked to lysosomes, thereby contributing to the functional cholesterol pool. Cholesterol can also be exchanged through high-density lipoprotein (HDL) and scavenger receptor class B member 1 (SR-BI), esterified by acyl-CoA: cholesterol acyltransferase 1/2 (ACAT1/2; also known as sterol O-Acyltransferase 1/2, SOAT1/2) for storage, or exported through ATP-binding cassette subfamily G member 5 and member 8 (ABCG5/ABCG8) for biliary or intestinal excretion. Sterol-responsive regulation is further coordinated by sterol regulatory element-binding protein 2 (SREBP2), SREBP cleavage-activating protein (SCAP), and insulin-induced gene proteins (INSIG) within the mevalonate pathway. In contrast, D. melanogaster lacks de novo cholesterol synthesis and depends entirely on dietary sterols. In insects, sterol homeostasis is therefore organized around external acquisition, lipophorin (Lpp)-mediated systemic delivery, Niemann–Pick type C1a (Npc1a)/Niemann–Pick type C2 (NPC2)-dependent intracellular mobilization, Niemann–Pick type C1b (Npc1b)-mediated gut sterol acquisition, and Drosophila hormone receptor 96 (DHR96)-dependent transcriptional regulation, which together connect environmental sterol supply to organismal physiological outputs

Possible Drosophila melanogaster genes, matched automatically to the figure's text: de, Hdl, Acat1, Acat2, alpha-Cat, Npc1a, On, Npc1b, SCAP
Possible Homo sapiens genes, matched automatically to the figure's text: LPP, ABCG5, ABCG8, ACAT1, ACAT2, SCAP
